C1 assimilation proceeds via a cycle, for each constant glyoxylate regeneration is required. Glyoxylate cycle is a sourse of glyoxylate for C1 assimilation in organisms which posess Isocitrate lyase (Pseudomonas, Shewanella(?)).Most serine cycle methylotrophic bacteria lack isocitrate lyase and convert acetyl coenzyme A (acetyl-CoA) to glyoxylate via a novel pathway thought to involve butyryl-CoA and propionyl-CoA as intermediates (comes from polyxydroxybutyrate degradation). Additional Sourses of propionyl-CoA: treonine,valine, isoleucine degradation.This SS represent several pathways/cycles which were shown to be integrated in one system in Methylotrophs. It was done in an attempt to find analogous systems in other organisms.
More details regarding each block of this subsystem's network are presented below:

Glyoxylate cycle is a sourse of glyoxylate for C1 assimilation in organisms which posess Isocitrate lyase (Pseudomonas, Shewanella(?)).
Most serine cycle methylotrophic bacteria lack isocitrate lyase and convert acetyl coenzyme A (acetyl-CoA) to glyoxylate via a novel pathway thought to involve butyryl-CoA and propionyl-CoA as intermediates (comes from polyxydroxybutyrate degradation). Additional Sourses of propionyl-CoA: treonine,valine, isoleucine degradation.

Serine cycle:
Malate dehydrogenase and enolase participate also in multi-C assimilation, they are missing from Methylotrophs (?).
GlyA is found in most of organisms, its function is supplying of C1 units in the form of methylene-H4F for biosynthetic pathways, for instance, purine biosynthesis
GlyA in M. extorquens AM1, however, is specialized to methylotrophy and is not required for growth on multicarbon compounds, so an alternative source of C1 units must exist for purine biosynthesis.
Homologs of other enzymes of the serine cycle are also found in nonmethylotrophic bacteria. It therefore seems that the functionality of the serine cycle must be determined by subtle substrate specificity adjustments for the enzymes involved and by common regulation.

PNB:
Serine cycle methylotrophs accumulate PHB as a reserve material. Metabolism of PHB in M. extorquens AM1 is intimately interlinked with its C1 metabolism. The first two reactions of the PHB cycle (catalyzed by PhaA and PhaB) are also the first reactions of the GRC

Other glycine sources:
D-Threonine aldolase is an enzyme that catalyzes the cleavage of D-threonine into glycine and acetaldehyde.The aldolase reaction is reversible, and the enzyme is therefore able to produce nearly equimolar amounts of D-threonine and D-allothreonine through C-C bond formation between glycine and acetaldehyde. The enzyme also acts, in the same manner, on several other D-beta-hydroxy-alpha-amino acids, including D-beta-phenylserine, D-beta-hydroxy-alpha-aminovaleric acid, D-beta-3,4-dihydroxyphenylserine, and D-beta-3,4-methylenedioxyphenylserine.(From: Kataoka M, Ikemi M, Morikawa T, Miyoshi T, Nishi K, Wada M, Yamada H, Shimizu S.Isolation and characterization of D-threonine aldolase, a pyridoxal-5'-phosphate-dependent enzyme from Arthrobacter sp. DK-38.
Eur J Biochem. 1997 Sep 1;248(2):385-93.)

Glyoxylate regeneration:
The two enzymes participating in conversion of ethylmalonyl-CoA into isobutyryl-CoA (a putative mutase and a putative decarboxylase) are yet to be identified, and the substrate for MeaA, a putative mutase, remains unknown, as do the other enzymes involved in the conversion of beta-hydroxyisobutyryl-CoA into propionyl-CoA
Mutant analysis shows that early steps of the GRC overlap with the pathway for poly-beta-hydroxbutyrate (PHB) biosynthesis, and the late steps overlap with late steps of the TCA cycle and the serine cycle . A total of 12 genes are known that are specific to this pathway (croR, crr, pccAB, ibd2, meaABCD, mcmAB, and epm), 3 that overlap with PHB biosynthesis (phaABR), 5 that overlap with the TCA cycle (sdhABCD, fumA), and 3 that overlap with the serine cycle (mtkAB, mcl). With the exception of the four genes that are part of cluster 22 and the sdh and the pha genes, the genes for the GRC are not linked to each other or to other known methylotrophy genes. Why such an elaborate pathway is employed by many serine cycle methylotrophs instead of the classic glyoxylate shunt remains unknown. However, it may in part reflect the need for low carbon flux through the initial steps of the TCA cycle during methylotrophic growth. The GRC is viewed here as a separate metabolic module, as opposed to a part of the serine cycle due to its role not only in C1, but also in C2 metabolism in M. extorquens AM1 and possibly in other bacteria. The presence of homologs for the GRC genes (Orthologs of meaA and crr), suggesting that this pathway might be found outside of serine cycle methylotrophs in other alpha-proteobacterial genomes points towards this pathway being widespread in non-methylotrophs, and at least in Streptomyces, the pathway has been shown to be involved in C2 metabolism.

TCA:
Many of the TCA cycle enzymes are involved in C1 assimilation. Besides malate dehydrogenase, a series of the TCA cycle reactions converting succinyl-CoA into malate form a part of the GRC. Genes encoding two enzyme systems capable of converting succinyl-CoA into succinate have been identified in the genome of M. extorquens AM1: for succinyl-CoA synthase (the genes scsA and scsB are linked to mdh) and keto acid succinyl-CoA transferase (kst). In addition, cell extracts contain a succinyl-CoA hydrolase activity, but the gene responsible for this activity is unknown (Chistoserdova and Lidstrom, unpublished). Null mutations in scsB and kst caused no effect on growth of M. extorquens AM1 on C1 or multicarbon compounds (Chistoserdova and Lidstrom, unpublished). This result points toward either succinyl-CoA hydrolase being the essential enzyme for this conversion or the three systems being degenerate for this function

These are the curators' notes on the SEED subsystem Serine-glyoxylate cycle.